Interleukin-12 signaling

Organism: Homo sapiens
Source: Reactome R-HSA-9020591; GO: interleukin-12-mediated signaling pathway (GO:0035722)

Parent pathway: Interleukin-12 family signaling
Child pathways:
- Gene and protein expression by JAK-STAT signaling after Interleukin-12 stimulation

Interleukin 12 (IL-12) is heterodimeric cytokine produced by dendritic cells, macrophages and neutrophils. It is encoded by the genes Interleukin-12 subunit alpha (IL12A) and Interleukin-12 subunit beta (IL12B), which encode a 35-kDa light chain (p35) and a 40-kDa heavy chain (p40), respectively. The active IL12 heterodimer is sometimes referred to as p70. The p35 component has homology to single-chain cytokines, while p40 is homologous to the extracellular domains of members of the haematopoietic cytokine-receptor family. The IL12 heterodimer therefore resembles a cytokine linked to a soluble receptor.
IL12 is involved in the differentiation of naive T cells into Th1 cells and sometimes known as T cell-stimulating factor. IL12 enhances the cytotoxic activity of Natural Killer cells and CD8+ cytotoxic T lymphocytes. IL12 also has anti-angiogenic activity, mediated by increased production of CXCL10 via interferon gamma.
The IL12 receptor is a heterodimer formed by Interleukin-12 receptor subunit beta-1 (IL12RB1) and Interleukin-12 receptor subunit beta-2 (IL12RB2), both of which have extensive homology to IL6ST (gp130), the signal transducing receptor subunit of the IL6-like cytokine superfamily. IL-12RB2 is considered to play the key role in IL12 function, in part because its expression on activated T cells is stimulated by cytokines that promote Th1 cell development and inhibited by those that promote Th2 cells development. In addition, IL12 binding leads to IL12RB2 tyrosine phosphorylation, which provides binding sites for the kinases Non-receptor tyrosine-protein kinase TYK2 and Tyrosine-protein kinase JAK2. These activate transcription factor proteins in the Signal transducer and activator of transcription (STAT) family, particularly STAT4.
PMID: 12948519, 12563297

Steps (the source gives no order; links and order are inferred where one step's product is used by another):

Step 1. IL12A binds IL12B
The Interleukin-12 heterodimer (IL-12) is formed by Interleukin-12 subunit alpha (IL12A, IL-12p35) and Interleukin-12 subunit beta (IL12B, IL-12p40) (Podlaski et al. 1992, Kobayashi et al. 1989, Stern et al.1990). Heterodimerization occurs due to charged residue interactions (Yoon et al. 2000) and is stabilized by disulfide bounding.
IL12 heterodimerization is believed to occur in the endoplasmic reticulum (ER) because inhibition of the enzyme Prolyl 4-hydroxylase subunit beta (P4HB), referred to in this article as Protein disulfide isomerase (PDI), by bacitracin causes IL-12 retention in the ER (Alloza & Vandenbroek 2005).
Inputs: IL12A + IL12B
Outputs: Interleukin-12A:Interleukin-12B
Location: endoplasmic reticulum lumen
Catalyst: P4HB, protein disulfide isomerase activity (EC 5.3.4.1)
Where:
  Interleukin-12A:Interleukin-12B = complex of IL12A, IL12B
PMID: 15720785, 2504877, 1347984, 10899108, 2204066
Next: step 2

Step 2. IL12A:IL12B translocates from ER lumen to Golgi
Inferred from mouse :
Interleukin-12, (IL12) formed from Interleukin-12 subunit alpha (IL12A) and Interleukin-12 subunit beta (IL12B), has been localized intracellularly in late endocytic vesicles expresing the marker protein termed Vesicle-associated membrane protein 7 (VAMP7) (Chiaruttini et al. 2016).
This reaction is a black box event because we do not fully understand the mechanism of translocation.
Inputs: Interleukin-12A:Interleukin-12B [endoplasmic reticulum lumen]
Outputs: IL12A:IL12B [Golgi lumen]
Where:
  IL12A:IL12B = complex of IL12A, IL12B
PMID: 26972013
Next: step 3

Step 3. IL12A:IL12B translocates from Golgi lumen to late endosome lumen
Inferred from mouse:
Interleukin-12 (IL12) translocates from the Golgi to the late endosome.
IL12 has been localized in late endocytic vesicles identified by the marker protein Vesicle-associated membrane protein 7 (VAMP7).
Immunoelectron microscopy on cells expressing p35-SV5 (recombinant murine Il12a with simian virus 5) revealed that the majority of Il12a was associated with Golgi stacks and nearby tubovesicular membranes representing the trans-Golgi Network (Chiaruttini et al. 2016). A fraction of the protein was contained in vesicles and tubules associated with late-endosomes/lysosomes. This indicates that post-golgi trafficking of bioactive IL12 in dendritic cells utilizes late endocytic vesicles.
Inputs: IL12A:IL12B [Golgi lumen]
Outputs: IL12A:IL12B [late endosome lumen]
PMID: 26972013
Next: step 4

Step 4. Interleukin-12 translocates to the extracellular space
Vesicle-associated membrane protein 7 (VAMP7) plays a dual role in Interleukin-12 heterodimeric protein secretion. In individual Dendritic cells, its basic function is as a positive regulator, regulating the optimal exocytosis of biologically active Interleukin-12 heterodimer produced by inflammatory stimuli. The second essential role of VAMP7 is as a negative regulator, controling non-redundantly synaptic secretion of the cytokine during interaction with a cognate T cell, i.e., at the immune synapse. Multivesicular bodies are regulated by VAMP7 and consequently Interleukin-12 heterodimer secretion is regulated by this VAMP7 (Chiaruttini et al. 2016).
Inputs: IL12A:IL12B [late endosome lumen]
Outputs: IL12 [extracellular region]
Positive regulators: VAMP7 [late endosome membrane]
Negative regulators: VAMP7 [late endosome membrane]
Where:
  IL12 = complex of IL12A, IL12B
PMID: 26972013
Next: step 11

Step 5. IL12B dimerizes
Murine cells have been shown to produce Interleukin-12 homodimer (IL-12p80) (Gillessen et al. 1995). In a cell-free system porcine Interleukin 12 homodimer (IL-12p80) is formed from two subunits of Interleukin 12 subunit beta (IL12B, IL-12p40), stabilized by a disulfide link. The cysteine in position 197 of IL12B is required for homodimer formation. Prolyl 4-hydroxylase subunit beta (P4HB), in this article referred to as protein disulfide isomerase (PDI), can act as a chaperone to induce homodimer formation (Martens et al. 2000). Human cells do not produce IL-12p80 under normal conditions (Ling et al. 1995), when however expressed acts as an antagonist of Interleukin-12 signaling, competing with the Interleukin 12 heterodimer (IL12) for its receptor (Ling et al. 1995).
Inputs: 2 IL12B
Outputs: 2xIL12B
Location: endoplasmic reticulum lumen
Catalyst: P4HB, protein disulfide isomerase activity (EC 5.3.4.1)
Where:
  2xIL12B = complex of 2 IL12B
PMID: 7527811, 11054122, 7843232, 25259790
Next: step 6

Step 6. IL12B:IL12B translocates from ER lumen to the extracellular region
Interleukin-12 subunit beta (IL12B, IL-12p40) can form oligomers with other interleukin subunits or be secreted as a monomer to the extracellular region (Ling et al. 1995).
Production of human IL12B homodimers has only been detected in cells with IL-12p40 expression constructs (Ling et al 1995, Alloza & Vandenbroeck 2015), not in natural conditions (Carra et al 2000).
Inputs: 2xIL12B [endoplasmic reticulum lumen]
Outputs: 2xIL12B [extracellular region]
PMID: 15720785, 7527811, 10779781
Next: step 11

Step 7. IL12RB2 binds JAK2
Inferred from human protein interaction:
Tyrosine-protein kinase JAK2 (JAK2) can associates with the intacellular domain of Interleukin-12 recetor subunit beta 2 (IL12RB2). Interleukin-12 receptor subunit beta 1 (IL12RB1) and Non-receptor tyrosine-protein kinase TYK2 (TYK2) are not required (Zou et al.1997, Floss et al. 2016 ,Yamamoto et al. 1999).
Inputs: JAK2 [cytosol] + IL12RB2 [plasma membrane]
Outputs: IL12RB2:JAK2 [plasma membrane]
Where:
  IL12RB2:JAK2 = complex of JAK2, IL12RB2
PMID: 10198225, 27193299, 9038232
Follows, from another pathway: TBX21 positively regulates expression of IL12RB2 (in Differentiation of naive CD4+ T cells to T helper 1 cells (Th1 cells))
Next: step 9
Leads on, in another pathway, to: IL35 binds IL12RB2:IL12RB2 receptor (in Interleukin-35 Signalling); IL35 binds IL27RA:IL12RB2 receptor (in Interleukin-35 Signalling); IL35 binds IL-12RB2:IL6ST receptor (in Interleukin-35 Signalling)

Step 8. IL12RB1 binds TYK2
The intracellular domain of human Interleukin-12 receptor subunit beta-1 (IL12RB1) but not the intracellular domain of Interleukin-12 receptor subunit beta-2 (IL12RB2) interacts directly with Non-receptor tyrosine-protein kinase (TYK2) (Zou et al. 1997)
Inferred from mouse:
TYK2 associates with IL12RB1. In the absence of TYK2, IL12RB1 can associate with Tyrosine-protein kinase JAK1 (JAK1) (Floss et al. 2016).
Inputs: TYK2 [cytosol] + IL12RB1 [plasma membrane]
Outputs: IL12RB1:TYK2 [plasma membrane]
Where:
  IL12RB1:TYK2 = complex of TYK2, IL12RB1
PMID: 27193299, 9038232
Next: step 9
Leads on, in another pathway, to: Interleukin-23 binds interleukin-23 receptor (in Interleukin-23 signaling)

Step 9. IL12RB1:TYK2 binds IL12RB2:JAK2
Interleukin-12 receptor beta 2 (IL12RB2) is a type I transmembrane protein with a 595-amino-acid-long extracellular domain and a cytoplasmic tail of 216 amino acids that contains three tyrosine residues. It binds Interleukin-12 with low affinity. IL12RB2 binds Interleukin 12 receptor beta 1 subunit (IL12RB1) forming the high affinity Interleukin-12 receptor (Presky et al. 1996a, 1996b), which signals via JAK2 and TYK2 (Zou et al. 1997).
Inputs: IL12RB2:JAK2 + IL12RB1:TYK2
Outputs: IL12RB1:TYK2:IL12RB2:JAK2
Location: plasma membrane
Where:
  IL12RB1:TYK2:IL12RB2:JAK2 = complex of IL12RB2:JAK2, IL12RB1:TYK2
PMID: 8943050, 8958964, 9038232
Next: step 11

Step 10. IL12B is traslocated to the extracellular space
Interleukin-12 subunit beta (IL12B, IL12p40) is secreted to the extracellular region.
Celecoxib and the 4-trifluoromethyl analogue of celecoxib (TFM-C) inhibit secretion of Interleukin-23, a dimer of Interleukin-23 subunit alpha (IL23A) and IL12B but do not affect the secretion of monomeric IL12B (McLaughlin et al. 2010).
This is a Black box event because the mechanism of IL12B secretion is unknown.
Inputs: IL12B [cytosol]
Outputs: IL12B [extracellular region]
PMID: 20054003
Next: step 11

Step 11. Interleukin-12 binds Interleukin-12 receptor
Interleukin-12 (IL12) is a heterodimer of interleukin 12 alpha subunit (IL12A, IL-12p35) and interleukin 12 beta subunit (IL12B, IL-12p40) that binds the Interleukin 12 receptor, which is a heterodimer of Interleukin 12 receptor alpha subunit (IL12RB1) and Interleukin 12 beta subunit (IL12RB2) (Chua et al. 1994, Yoon et al. 2000, Chizzonite et al. 1992 , Gubler et al. 1991). The data from cross linking and surface labeling experiments suggest that only heterodimeric receptors bind IL12.
Dimerization of the receptor does not depend on IL12 binding to the receptor subunits but if the IL12 is pre-bound to either receptor subunit, the resulting binding pattern does not change (Chua et al. 1994).
Regulation:
IL12B monomer can be secreted and interact with the Interleukin 12 receptor. Human IL12B homodimers can be produced by cells containing expression constructs (Ling et al. 1995, Alloza & Vandenbroeck 2015) but not under natural conditions (Carra et al. 2000). IL12B homodimers do not mediate biological activity, rather they act as a competitive antagonist by competition with IL12 (Ling et al. 1995).
Inputs: IL12RB1:TYK2:IL12RB2:JAK2 [plasma membrane] + IL12 [extracellular region]
Outputs: IL12A:IL12RB1:TYK2:IL12B:IL12RB2:JAK2 [plasma membrane]
Negative regulators: 2xIL12B [extracellular region] | IL12B [extracellular region]
Where:
  IL12A:IL12RB1:TYK2:IL12B:IL12RB2:JAK2 = complex of IL12RB1:TYK2:IL12RB2:JAK2, IL12
PMID: 7911493, 15720785, 7527811, 1578138, 1674604, 10899108, 10779781
Next: step 20, step 13, step 12

Step 12. Interleukin-12 dissociates from Interleukin-12 receptor
Based on competition experiments with Iodine125-labeled Interleukin-12 (IL12) it was determined that IL12 can dissociate from the Interleukin-12 receptor. The association kinetics suggest mostly subsequent internalization of the IL12 (Chizzonite et al. 1992).
Inputs: IL12A:IL12RB1:TYK2:IL12B:IL12RB2:JAK2 [plasma membrane]
Outputs: IL12RB1:TYK2:IL12RB2:JAK2 [plasma membrane] + IL12 [extracellular region]
PMID: 1578138, 9498755
Next: step 11

Step 13. JAK2 and TYK2 activation after IL12:IL12R interaction
Interleukin-12 phosphorylates and thereby activates Tyrosine-protein kinase JAK2 (JAK2) and non-receptor tyrosine-protein kinase TYK2 (TYK2) (Bacon et al.1995, Kanda & Watanabe 2008).
Inputs: IL12A:IL12RB1:TYK2:IL12B:IL12RB2:JAK2 [plasma membrane] + 2 ATP [cytosol]
Outputs: 2 ADP [cytosol] + IL12A:IL12B:IL12RB1:p-Y-TYK2:IL12RB2:p-JAK2 [plasma membrane]
Catalyst: IL12A:IL12RB1:TYK2:IL12B:IL12RB2:JAK2 [plasma membrane], transmembrane receptor protein tyrosine kinase activity (EC 2.7.10.1)
Where:
  IL12A:IL12B:IL12RB1:p-Y-TYK2:IL12RB2:p-JAK2 = complex of IL12RB1:p-Y-TYK2, IL12RB2:p-JAK2, IL12
  IL12RB1:p-Y-TYK2 = complex of p-Y-TYK2, IL12RB1
  p-Y-TYK2: with O4'-phospho-L-tyrosine
  IL12RB2:p-JAK2 = complex of p-JAK2, IL12RB2
  p-JAK2: with phosphorylated residue
PMID: 18389480, 7638186
Next: step 14

Step 14. IL12RB2 in IL12A:IL12RB1:p-Y-TYK2:IL12B:IL12RB2:p-JAK2 is phosphorylated
Phosphorylated residues in the cytoplasmic region of Interleukin-12 receptor subunit beta 2 (IL12RB2) enable binding and activation of Signal transducer and activator of transcription 4 (STAT4) by means of Tyrosine-protein kinase JAK2 (JAK2).
STAT4 was found to bind only phosphorylated tyrosine-800, and not to phosphorylated tyrosines 678 or 767 when phosphorylated. Although required, phosphorylated tyrosine-800 was not sufficient for binding of STAT4, as other residues in IL12RB2, specifically at -4, -1 and +1 relative to the tyrosine, contribute to the specificity of STAT4 binding (Yao et al. 1999).
As the pattern of phosphorylations required for receptor activation is unknown, this is a black box event.
Inputs: IL12A:IL12B:IL12RB1:p-Y-TYK2:IL12RB2:p-JAK2 [plasma membrane] + ATP [cytosol]
Outputs: IL12A:IL12B:IL12RB1:p-Y800-IL12RB2:p-Y-TYK2:p-JAK2 [plasma membrane] + ADP [cytosol]
Catalyst: IL12A:IL12B:IL12RB1:p-Y-TYK2:IL12RB2:p-JAK2 [plasma membrane], transmembrane receptor protein tyrosine kinase activity (EC 2.7.10.1)
Where:
  IL12A:IL12B:IL12RB1:p-Y800-IL12RB2:p-Y-TYK2:p-JAK2 = complex of IL12RB1:p-Y-TYK2, p-Y800-IL12RB2:p-JAK2, IL12
  p-Y800-IL12RB2:p-JAK2 (as a complex) = complex of IL12RB1:JAK1, p-Y800-IL12RB2:p-JAK2
  IL12RB1:JAK1 = complex of JAK1, IL12RB1
  p-Y800-IL12RB2:p-JAK2 = complex of p-JAK2, p-Y800-IL12RB2
  p-Y800-IL12RB2: with O4'-phospho-L-tyrosine at 800
PMID: 10415122
Next: step 15

Step 15. STAT4 binds to IL12RB2 in Interleukin-12 receptor complex
Signal transducer and activator of transcription 4 (STAT4) binds to phosphorylated tyrosine-800 and a few surronding amino acids on Interleukin-12 receptor subunit beta 2 (IL12RB2) (Yao et al. 1999).
Inputs: IL12A:IL12B:IL12RB1:p-Y800-IL12RB2:p-Y-TYK2:p-JAK2 [plasma membrane] + 2 STAT4 [cytosol]
Outputs: IL12A:IL12B:IL12RB1:p-Y800-IL12RB2:p-Y-TYK2:p-JAK2:2xSTAT4 [plasma membrane]
Where:
  IL12A:IL12B:IL12RB1:p-Y800-IL12RB2:p-Y-TYK2:p-JAK2:2xSTAT4 = complex of IL12A:IL12B:IL12RB1:p-Y800-IL12RB2:p-Y-TYK2:p-JAK2, 2 STAT4
PMID: 10415122
Next: step 16

Step 16. STAT4 is phosphorylated by p-JAK2 and/or p-Y-TYK2 after IL12:IL12R interaction
Inferred from mouse:
Signal transducer and activator of transcription 4 (STAT4) is activated via interaction with tyrosine-800 of Interleukin-12 receptor beta 2 subunit (IL12RB2). Based on experiments with murine-specific peptides, STAT4 activation depends on interaction with the peptide sequence pYLPSNID, where pY represents phosphotyrosine. STAT1 and STAT3 are not activated directly through the Interleukin-12 heterodimeric receptor (Naeger et al. 1999).
As the pattern of phosphorylations required for this event is unclear, it is represented here as a black box event.
Inputs: IL12A:IL12B:IL12RB1:p-Y800-IL12RB2:p-Y-TYK2:p-JAK2:2xSTAT4 [plasma membrane] + 2 ATP [cytosol]
Outputs: 2 ADP [cytosol] + 2xp-Y693-STAT4:IL12A:IL12B:IL12RB1:p-Y800-IL12RB2:p-Y-TYK2:p-JAK2 [plasma membrane]
Catalyst: IL12A:IL12B:IL12RB1:p-Y800-IL12RB2:p-Y-TYK2:p-JAK2:2xSTAT4 [plasma membrane], transmembrane receptor protein tyrosine kinase activity (EC 2.7.10.1)
Where:
  2xp-Y693-STAT4:IL12A:IL12B:IL12RB1:p-Y800-IL12RB2:p-Y-TYK2:p-JAK2 = complex of IL12A:IL12B:IL12RB1:p-Y800-IL12RB2:p-Y-TYK2:p-JAK2, 2 p-STAT4 {O4'-phospho-L-tyrosine at 693}
PMID: 9890938
Next: step 17

Step 17. p-Y693-STAT4 dissociates after IL12:IL12R interaction
Phosphorylated Signal transducer and activator of transcription 4 (STAT4) dissociates from the receptor, dimerizes, translocates to the nucleus and binds to STAT target sequences in Interleukin-12 responsive genes (Cho et al.1996, Bacon et al. 1995).
This is a Black Box Event since the exact mechanism of association and dissociation of STATs is not described.
Inputs: 2xp-Y693-STAT4:IL12A:IL12B:IL12RB1:p-Y800-IL12RB2:p-Y-TYK2:p-JAK2 [plasma membrane]
Outputs: 2 p-STAT4 {O4'-phospho-L-tyrosine at 693} [cytosol]
PMID: 8943379, 7528775, 15087447
Next: step 18

Step 18. p-Y693-STAT4 dimerizes
Cell stimulation by Interleukin-12 (IL12) leads to formation of Signal transducer and activator of transcription 4 (STAT4) dimers but not heterodimers with STAT1 or STAT3 (Naeger et al. 1999).
STAT4 is required to mediate IL12 effects and is crucial for T cell helper 1 (Th1) development and efficient Interferon gamma (IFNG) production, as shown by STAT4 knock-out studies (Kaplan et al. 1996, Thierfelder et al. 1996). STAT4 is activated by the interaction of IL12 with the interleukin-12 receptor. The interaction of the STAT4 SH2 domain is specific for the peptide sequence pYLPSNID, which contains tyrosine 800 in the Interleukin-12 receptor beta 2 subunit (IL12RB2). This tyrosine is required for STAT4 DNA binding activity and transcriptional activation of the Interferon regulatory factor 1(IRF1) gene.
STAT4 is not capable of binding other peptide sequences at tyrosine residues 678 or 767 of IL12RB2 and these peptides are not required for STAT4 activation.
The Interleukin-12 receptor peptide sequence pYLPSNID appears to be a specific binding site for STAT4, other STATs, including STAT1, which has a closely related SH2 domain, do not recognize pYLPSNID peptides (Naeger et al. 1999).
Inputs: 2 p-STAT4 {O4'-phospho-L-tyrosine at 693}
Outputs: 2xp-Y693-STAT4
Location: cytosol
Where:
  2xp-Y693-STAT4 = complex of 2 p-STAT4 {O4'-phospho-L-tyrosine at 693}
PMID: 8700209, 9890938, 8700208
Next: step 19

Step 19. p-Y693-STAT4 dimer translocates to the nucleus
Once activated by tyrosine phosphorylation, Signal transducer and activator of transcription 4 (STAT4) forms a homodimer, translocates to the nucleus, binds to specific DNA sequences representing an IFN-gamma response element (also known as gamma-interferon-activation sites (GAS)) (Bacon et al. 1995). Using electrophoretic mobility shift assay (EMSA), confocal laser microscopy and Western blotting, nuclear translocation of STAT4 in response to Interleukin-12 (IL12) has been demonstrated in Phytohaemagglutinin (PHA) activated T cells (Toyoda et al. 2004). Using confocal laser microscopy, nuclear translocation of STAT4 in response to IL12 has also been demonstrated in B cells(Durali et al. 2003)
Translocation to the nucleus is presented as a black box event because the exact mechanism of translocation is unknown.
Inputs: 2xp-Y693-STAT4 [cytosol]
Outputs: 2xp-Y693-STAT4 [nucleoplasm]
PMID: 12893768, 15004198, 9890938, 7638186
Leads on, in another pathway, to: Expression of SNRPA1 (in Gene and protein expression by JAK-STAT signaling after Interleukin-12 stimulation); Expression of HNRNPA2B1 (in Gene and protein expression by JAK-STAT signaling after Interleukin-12 stimulation); Expression of PDCD4 (in Gene and protein expression by JAK-STAT signaling after Interleukin-12 stimulation); Expression of RALA (in Gene and protein expression by JAK-STAT signaling after Interleukin-12 stimulation); Expression of ARF1 (in Gene and protein expression by JAK-STAT signaling after Interleukin-12 stimulation); Expression of GSTA2 (in Gene and protein expression by JAK-STAT signaling after Interleukin-12 stimulation); Expression of PITPNA (in Gene and protein expression by JAK-STAT signaling after Interleukin-12 stimulation); Expression of MTAP (in Gene and protein expression by JAK-STAT signaling after Interleukin-12 stimulation); Expression of PAK2 (in Gene and protein expression by JAK-STAT signaling after Interleukin-12 stimulation); Expression of LMNB1 (in Gene and protein expression by JAK-STAT signaling after Interleukin-12 stimulation); Expression of PSME2 (in Gene and protein expression by JAK-STAT signaling after Interleukin-12 stimulation); Expression of PPIA (in Gene and protein expression by JAK-STAT signaling after Interleukin-12 stimulation); Expression of CAPZA1 (in Gene and protein expression by JAK-STAT signaling after Interleukin-12 stimulation); Expression of MSN (in Gene and protein expression by JAK-STAT signaling after Interleukin-12 stimulation); Expression of CFL1 (in Gene and protein expression by JAK-STAT signaling after Interleukin-12 stimulation); Expression of TCP1 (in Gene and protein expression by JAK-STAT signaling after Interleukin-12 stimulation); Expression of HSPA9 (in Gene and protein expression by JAK-STAT signaling after Interleukin-12 stimulation); Expression of LCP1 (in Gene and protein expression by JAK-STAT signaling after Interleukin-12 stimulation); Expression of HNRNPF (in Gene and protein expression by JAK-STAT signaling after Interleukin-12 stimulation); Expression of SOD1 (in Gene and protein expression by JAK-STAT signaling after Interleukin-12 stimulation); Expression of ANXA2 (in Gene and protein expression by JAK-STAT signaling after Interleukin-12 stimulation); STAT4 binds the TBX21 (T-bet) gene (in Differentiation of naive CD4+ T cells to T helper 1 cells (Th1 cells)); Expression of MIF (in Gene and protein expression by JAK-STAT signaling after Interleukin-12 stimulation); Expression of CA1 (in Gene and protein expression by JAK-STAT signaling after Interleukin-12 stimulation); Expression of RPLP0 (in Gene and protein expression by JAK-STAT signaling after Interleukin-12 stimulation); Expression of GSTO1 (in Gene and protein expression by JAK-STAT signaling after Interleukin-12 stimulation); Expression of BOLA2 (in Gene and protein expression by JAK-STAT signaling after Interleukin-12 stimulation); Expression of HNRNPDL (in Gene and protein expression by JAK-STAT signaling after Interleukin-12 stimulation); Expression of CDC42 (in Gene and protein expression by JAK-STAT signaling after Interleukin-12 stimulation); Expression of RAP1B (in Gene and protein expression by JAK-STAT signaling after Interleukin-12 stimulation); Expression of CNN2 (in Gene and protein expression by JAK-STAT signaling after Interleukin-12 stimulation); Expression of SERPINB2 (in Gene and protein expression by JAK-STAT signaling after Interleukin-12 stimulation); Expression of AIP (in Gene and protein expression by JAK-STAT signaling after Interleukin-12 stimulation)

Step 20. IL12 bound to IL12R internalises
Association kinetics based on competition experiments with Iodine125-labeled Interleukin-12 (IL12) in human PHA-activated lymphoblasts suggested that upon binding of IL12 to the IL-12 receptor the IL12 and probably its receptor are subsequently internalized (Chizzonite et al. 1992).
Using confocal laser microscopy in human B cells and primary T cells it was shown that after binding of IL12 to the IL-12 receptor heterodimer IL12:IL12RB1:IL12RB2 is indeed internalised into the cell (Durali et al. 2003). This is a black box event because the mechanism is uncertain.
Inputs: IL12A:IL12RB1:TYK2:IL12B:IL12RB2:JAK2 [plasma membrane]
Outputs: IL12A:IL12RB1:TYK2:IL12B:IL12RB2:JAK2 [cytosol]
PMID: 7911493, 12893768, 1578138

Participating genes (sub-pathways included) (46): AIP, ANXA2, ARF1, BOLA2, CA1, CAPZA1, CDC42, CFL1, CNN2, GSTA2, GSTO1, HNRNPA2B1, HNRNPDL, HNRNPF, HSPA9, IFNG, IL10, IL12A, IL12B, IL12RB1, IL12RB2, JAK1, JAK2, LCP1, LMNB1, MIF, MSN, MTAP, P4HB, PAK2, PDCD4, PITPNA, PPIA, PSME2, RALA, RAP1B, RPLP0, SERPINB2, SNRPA1, SOD1, SOD2, STAT4, TALDO1, TCP1, TYK2, VAMP7